YPT11 GTPase binds MYO2
GO-CAM causal activity model. Organism: Saccharomyces cerevisiae S288C.
Gene products: YPT11

Activities:
1. myosin V binding, enabled by YPT11 [physical interaction: PMID 12391144]